# ALOX12B, arachidonate 12-lipoxygenase, 12R type (Homo sapiens)

Lipid-related gene in the LIPID MAPS Proteome Database (LMP002433). Gene ID 242. UniProt O75342.

Synonyms: 12R-LOX; ARCI2
Map Location: 17p13.1
EC Number: 1.13.11.-
Summary: This gene encodes an enzyme involved in the converstion of arachidonic acid to 12R-hydroxyeicosatetraenoic acid. Mutations in this gene are associated with nonbullous congenital ichthyosiform erythroderma. [provided by RefSeq, Jul 2008]
Catalytic Activity: Arachidonate + O(2) = (5Z,8Z,10E,14Z)-(12R)- 12-hydroperoxyicosa-5,8,10,14-tetraenoate.
Cofactor: Name=Fe cation; Xref=ChEBI
Disease: Ichthyosis, congenital, autosomal recessive 2 (ARCI2) [MIM
Function: Non-heme iron-containing dioxygenase that catalyzes the stereo-specific peroxidation of free and esterified polyunsaturated fatty acids generating a spectrum of bioactive lipid mediators. Mainly converts arachidonic acid to (12R)- hydroperoxyeicosatetraenoic acid/(12R)-HPETE and minor stereoisomers. In the skin, acts upstream of ALOXE3 on the lineolate moiety of esterified omega-hydroxyacyl-sphingosine (EOS) ceramides to produce an epoxy-ketone derivative, a crucial step in the conjugation of omega-hydroxyceramide to membrane proteins. Therefore plays a crucial role in the synthesis of corneocytes lipid envelope and the establishment of the skin barrier to water loss. May also play a role in the regulation of the expression of airway mucins. {ECO
Pathway: Lipid metabolism; hydroperoxy eicosatetraenoic acid biosynthesis.
Pathway: Lipid metabolism; sphingolipid metabolism.
Similarity: Belongs to the lipoxygenase family.
Similarity: Contains 1 PLAT domain. {ECO
Similarity: Contains 1 lipoxygenase domain. {ECO
Subcellular Location: Cytoplasm {ECO
Tissue Specificity: Expressed in B-cells, hair follicles, foreskin keratinocytes and adult skin. Also expressed in psoriatic tissue.
KEGG pathways: Arachidonic acid metabolism; Serotonergic synapse
Reactome pathways: Arachidonic acid metabolism; Synthesis of 12-eicosatetraenoic acid derivatives
GO function: arachidonate 12-lipoxygenase activity (IMP); iron ion binding (IEA); linoleate 9S-lipoxygenase activity (ISS); oxidoreductase activity, acting on single donors with incorporation of molecular oxygen, incorporation of two atoms of oxygen (IDA)
GO process: arachidonic acid metabolic process (IMP); ceramide biosynthetic process (ISS); establishment of skin barrier (ISS); hepoxilin biosynthetic process (ISS); linoleic acid metabolic process (ISS); lipoxygenase pathway (IDA); oxidation-reduction process (IDA); positive regulation of MAPK cascade (IDA); positive regulation of gene expression (IMP); positive regulation of mucus secretion (IMP); protein lipidation (ISS); small molecule metabolic process (TAS); sphingolipid metabolic process (IDA)
GO component: cytosol (TAS)
Domains: Lipase/lipooxygenase, PLAT/LH2; Lipoxygenase; Lipoxygenase, C-terminal; Lipoxygenase, conserved site; Lipoxygenase, iron binding site; Lipoxygenase, mammalian; PLAT/LH2 domain